# tight junction
Organism: Homo sapiens
Source: HGNC, functional category of intercellular communication

Members (23):
1. CLDN1, CLDN10, CLDN11, CLDN12, CLDN14, CLDN15, CLDN16, CLDN17, CLDN18, CLDN19, CLDN2, CLDN20, CLDN22, CLDN23, CLDN24, CLDN25, CLDN3, CLDN4, CLDN5, CLDN6, CLDN7, CLDN8, CLDN9